1,5-anhydro-D-glucitol (Homo sapiens): relations recorded in HumanCyc
The pairs below are inferred automatically from reactions and complexes. Any citations are for those, not for the pair itself.

1,5-anhydro-D-glucitol is used to produce 1,5-anhydro-D-fructose.